Relations of Homo sapiens PLA2G10 in Recon X, through Pathway Commons
Pathway Commons derived these pairs by rule from the database's reactions. Any PMIDs belong to those reactions, and may not test the pair.

PLA2G10 catalyses a step that follows the step catalysed by ABCB4 [PMID 7912658, 8300559, 9188469, 9272153, 9886417, 10455175 and 4 more].
PLA2G10 catalyses a step that precedes the step catalysed by SLC27A4 [PMID 9, 2009, 8300559, 9188469, 9272153, 9886417 and 7 more].
PLA2G10 controls consumption of 1,2-diacyl-sn-glycero-3-phosphocholine(1+) [PMID 8300559, 9188469, 9272153, 9886417, 10455175, 10681567 and 2 more].
PLA2G10 controls production of lysophosphatidylcholine [PMID 8300559, 9188469, 9272153, 9886417, 10455175, 10681567 and 2 more].